A KEGG ortholog group

Functional classification:
KEGG Orthology (KO) > Brite Hierarchies > Protein families: genetic information processing > Ubiquitin system
Enzymes > 2. Transferases > 2.3  Acyltransferases > 2.3.2  Aminoacyltransferases > 2.3.2.27  RING-type E3 ubiquitin transferase
Ubiquitin system > Ubiquitin ligases (E3) > Single Ring-finger type E3 > BRE1 proteins

Name of this ortholog: E3 ubiquitin-protein ligase BRE1
KEGG ortholog K10696
Symbol: BRE1
EC: 2.3.2.27

Genes in model organisms:
Homo sapiens (human): RNF20, RNF40
Mus musculus (house mouse): Rnf20, Rnf40
Drosophila melanogaster (fruit fly): Bre1
Caenorhabditis elegans (nematode): rfp-1
Saccharomyces cerevisiae (budding yeast): BRE1
Arabidopsis thaliana (thale cress): HUB2, HUB1
Rattus norvegicus (rat): Rnf40, Rnf20
Danio rerio (zebrafish): rnf20, rnf40
Schizosaccharomyces pombe (fission yeast): brl1, brl2
Oryza sativa japonica (Japanese rice): BRE1A, BRE1B

References:
Walter D et al. Bre1p-mediated histone H2B ubiquitylation regulates apoptosis in Saccharomyces cerevisiae. J Cell Sci 123:1931-9 (2010) doi:10.1242/jcs.065938
Zhu B et al. Monoubiquitination of human histone H2B: the factors involved and their roles in HOX gene regulation. Mol Cell 20:601-11 (2005) doi:10.1016/j.molcel.2005.09.025
